Organism: Homo sapiens

Regulation collected from pathway and interaction resources:
FOXP3 (Forkhead box protein P3) regulates transcription of [this gene product] [HTRIdb; PMID 20554955]

Intercellular roles and location: intracellular, peripheral, plasma membrane, transmembrane

Target: PRRT1
Identifier: Q99946
Protein name: Proline-rich transmembrane protein 1